EC 2.4.1.286: chalcone 4'-O-glucosyltransferase (BRENDA)
Reaction: UDP-alpha-D-glucose + 2',3,4,4',6'-pentahydroxychalcone = UDP + 2',3,4,4',6'-pentahydroxychalcone 4'-O-beta-D-glucoside
Class: Transferases > Glycosyltransferases > Hexosyltransferases
Synonyms: 4'CGT, 4’CGT, UDP-glucose:chalcone 4'-O-glucosyltransferase, UGT88D3
KEGG pathways: Biosynthesis of secondary metabolites; Flavonoid biosynthesis
MetaCyc pathways: aurone biosynthesis

Protein:
- snapdragon; Antirrhinum majus [Ono 2006]
- snapdragon, cultivar Rocket Yellow; Antirrhinum majus [Shakya 2012]
- Q33DV3; Antirrhinum majus [Hoshino 2019]

Substrates and products:
- UDP-alpha-D-glucose + 2',3,4,4',6'-pentahydroxychalcone -> UDP + 2',3,4,4',6'-pentahydroxychalcone 4'-O-beta-D-glucoside; Antirrhinum majus [Ono 2006]
- UDP-alpha-D-glucose + 2',4,4',6'-tetrahydroxychalcone -> UDP + 2',4,4',6'-tetrahydroxychalcone 4'-O-beta-D-glucoside; Antirrhinum majus [Ono 2006]

Function:
- physiological function (expression of aureusidin synthase AS1 and chalcone 4'-O-glucosyltransferase in Ipomoea nil. The transgenic plants exhibit yellow flowers. The flower petals of the transgenic plants contain aureusidin 6-O-glucoside, as well as a reduced amount of 2',4',6',4-tetrahydoroxychalcone 2'-O-glucoside. Aurone compound aureusidin 6-O-(6''-O-malonyl)-glucoside is also found in the yellow petals); Antirrhinum majus [Hoshino 2019]
- physiological function (the enzyme is essential for aurone biosynthesis and yellow coloration in vivo); Antirrhinum majus [Ono 2006]

Localisation:
- cytoplasm; Antirrhinum majus [Ono 2006]

Source tissue:
- flower; Antirrhinum majus [Ono 2006, Shakya 2012]
- petal; Antirrhinum majus [Ono 2006]

pI:
- 6.8 (calculated from amino acid sequence); Antirrhinum majus [Ono 2006]

Cloning:
- expressed in Nicotiana tabacum and in Lactuca sativa cultivar Eruption; Antirrhinum majus [Shakya 2012]
- expressed in Torenia hybrid flowers; Antirrhinum majus [Ono 2006]

Names used:
- 4'CGT; Antirrhinum majus [Ono 2006]
- 4CGT; Antirrhinum majus [Shakya 2012]
- UDP-glucose:chalcone 4'-O-glucosyltransferase; Antirrhinum majus [Ono 2006]
- UGT88D3; Antirrhinum majus [Ono 2006]

References:
[Ono 2006] Ono, E.; Fukuchi-Mizutani, M.; Nakamura, N.; Fukui, Y.; Yonekura-Sakakibara, K.; Yamaguchi, M.; Nakayama, T.; Tanaka, T.; Kusumi, T.; Tanaka, Y. Yellow flowers generated by expression of the aurone biosynthetic pathway (2006), Proc. Natl. Acad. Sci. USA, 103, 11075-11080.
[Shakya 2012] Shakya, R.; Ye, J.; Rommens, C.M. Altered leaf colour is associated with increased superoxide-scavenging activity in aureusidin-producing transgenic plants (2012), Plant Biotechnol. J., 10, 1046-1055.
[Hoshino 2019] Hoshino, A.; Mizuno, T.; Shimizu, K.; Mori, S.; Fukada-Tanaka, S.; Furukawa, K.; Ishiguro, K.; Tanaka, Y.; Iida, S. Generation of yellow flowers of the Japanese morning glory by engineering its flavonoid biosynthetic pathway toward aurones (2019), Plant Cell Physiol., 60, 1871-1879 .